# DAO
Organism: Homo sapiens
Identifier: P14920
Protein name: D-amino-acid oxidase

Regulation collected from pathway and interaction resources:
1. DAOA (D-amino acid oxidase regulator) activates DAO [HINT, HPRD, Wang; PMID 12364586, 18544534]
2. Binding partners, no direction known: PRKAB2 [IntAct, Lit-BM-17; PMID 21988832, 24722188, 25416956, 31515488]

Intercellular roles and location: extracellular, intracellular, secreted